Proposed model of SRF action in ciliated airway epithelial cells exposed to organic dust
Motile cilia harbor serum response factor as a mechanism of environment sensing and injury response in the airway. Tara M. Nordgren, et al. Am J Physiol Lung Cell Mol Physiol. 2014 May 1;306(9):L829-L839. PMC4116420, F7

Proposed model of SRF action in ciliated airway epithelial cells exposed to organic dust. The data presented here indicate that SRF is localized on the cilia of bronchial airway epithelial cells, as well as brain ependymal and oviduct ciliated cells. We hypothesize that exposure to DE causes SRF to be shuttled from the cilia to the cytoplasm, nucleus, or degradation pathways (i.e., through intraflagellar transport and/or other shuttling mechanisms). Inhibition of SRF in ciliated cells abrogates the inflammation response in the airway potentially due to interference in Rho kinase and/or MAPK signaling pathways. Furthermore, our data indicate that Rho kinase/SRF inhibition modifies cilia beat frequency, which we hypothesize to be a result of abrogated cytoskeletal dynamics and homeostatic signaling mechanisms that are controlled by the Rho kinase signaling pathway. MKL, megakaryoblastic leukemia (SRF coactivator); SRE, serum response element (DNA binding site of SRF).
